4-Dimethylallyl-L-abrine <=> Chanoclavine-I
KEGG reaction R12104

Equation:
4-Dimethylallyl-L-abrine <=> Chanoclavine-I

Compounds:
- Chanoclavine-I (C09131, C16H20N2O)
- 4-Dimethylallyl-L-abrine (C20410, C17H22N2O2)

Pathways:
- Indole alkaloid biosynthesis (map00901)
- Metabolic pathways (map01100)
- Biosynthesis of secondary metabolites (map01110)

Modules:
- Chanoclavine aldehyde biosynthesis, tryptophan => chanoclavine-I aldehyde (M00963)

Comment:
- unclear reaction

References:
- Wallwey C et al. Genome mining reveals the presence of a conserved gene cluster for the biosynthesis of ergot alkaloid precursors in the fungal family Arthrodermataceae. Microbiology 158:1634-44 (2012) PMID:22403186
